MNXR206627: reaction in the MetaNetX namespace

Reaction: 3(S)-hydroxy-all-cis-8,11,14,17-eicosatetraenoyl-CoA (MNXM1560345) = eicosa-2E,8Z,11Z,14Z,17Z-pentaenoyl-CoA (MNXM1560346) + H2O (WATER)
Mass and charge balanced.
Compounds:
- 3(S)-hydroxy-all-cis-8,11,14,17-eicosatetraenoyl-CoA (MNXM1560345; vmhM:CE4810), C41H62N7O18P3S, charge -4, SMILES CCC=CCC=CCC=CCC=CCCCCC(O)CC(=O)SCCN=C([O-])CCN=C([O-])C(O)C(C)(C)COP(=O)(O)OP(=O)(O)OCC1OC(N2C=NC3=C(N)N=CN=C32)C(O)C1OP(=O)([O-])[O-]
- eicosa-2E,8Z,11Z,14Z,17Z-pentaenoyl-CoA (MNXM1560346; vmhM:CE4812), C41H60N7O17P3S, charge -4, SMILES CCC=CCC=CCC=CCC=CCCCCC=CC(=O)SCCN=C([O-])CCN=C([O-])C(O)C(C)(C)COP(=O)(O)OP(=O)(O)OCC1OC(N2C=NC3=C(N)N=CN=C32)C(O)C1OP(=O)([O-])[O-]
- H2O (WATER; mnx:WATER), H2O, charge 0, SMILES [H]O[H]

The same reaction in each source database:
- VMH RE3113C: 3(S)-hydroxy-all-cis-8,11,14,17-eicosatetraenoyl-CoA => Water + eicosa-2E,8Z,11Z,14Z,17Z-pentaenoyl-CoA
- VMH RE3113R: 3(S)-hydroxy-all-cis-8,11,14,17-eicosatetraenoyl-CoA => Water + eicosa-2E,8Z,11Z,14Z,17Z-pentaenoyl-CoA
